Automatic matches of the figure's words to Homo sapiens gene names (unchecked): DGCR8, DROSHA, AGO2

Caption: In the canonical miRNA biogenesis pathway miRNAs are transcribed by RNA Polymerase II into long miRNA primary transcripts termed pri-miRNAs. These pri-miRNAs serve as substrates for Drosha and DGCR8, the former cleaves the flanking single stranded RNA to generate an ~85ntprecursor miRNA (pre-miRNA). After nuclear export to the cytoplasm via RanGTP/Exportin-5, the majority of pre-miRNAs are directly processed by Dicer and are subsequently cleaved to generate an ~22nt miRNA duplex (I). However, pre-miRNAs can be cleaved by Ago2 to generate an ac-pre-miRNA, which is then recognized by Dicer (II). Once the miRNA-duplex is unwound and the passenger strand degraded, the guide strand (highlighted in red), is incorporated into RISC, which contains Ago and other proteins. A miRNA loaded RISC mediates gene silencing via mRNA target cleavage and degradation, or translational repression and deadenylation depending on the complementarity between the miRNA and the targeted mRNA transcript. It should be appreciated that there are additional non-canonical ways in which miRNAs can be generated (i.e. miRtrons), and that miRNAs can function is non-classical ways.
Paper: Aberrant Regulation and Function of MicroRNAs in Cancer. Brian D. Adams, et al. Curr Biol. ;24(16):R762-R776. PMC4177046, F1
Pathway figure: Aberrant Regulation and Function of MicroRNAs in Cancer
